Stard6: innate immunity interactions
Curated in InnateDB. Organism: Mus musculus.

- Complex of 45 interactors (physical association; Oasl1 dna, Irf7 dna, Fgl2 dna, Ccl5 dna, Edil3 dna, Hist1h2bb dna, Il10 dna, Rsad2 dna, Ccrn4l dna, Mx1 dna, Cd72 dna, Ifih1 dna, Cmpk2 dna, Zfp583 dna, Cbr2 dna, Oas3 dna, Mx2 dna, Gpr85 dna, Ifi27l2a dna, Bank1 dna, Olfr1230 dna, Oasl2 dna, Il27 dna, Stard6 dna, Ddx60 dna, Ddhd1 dna, Nusap1 dna, Nt5c3 dna, Rtp4 dna, Mrto4 dna, Cenpw dna, Htr2a dna, Siglec1 dna, Fbxo39 dna, Rad51 dna, Usp18 dna, Cdkn2c dna, Rdh14 dna, Plk1 dna, Ddx58 dna, Gm5129 dna, Dhx58 dna). chromatin immunoprecipitation assay, macrophage, bone marrow, PMID 22982991